L-histidine biosynthesis in Azorhizobium caulinodans (strain ATCC 43989 / DSM 5975 / JCM 20966 / LMG 6465 / NBRC 14845 / NCIMB 13405 / ORS 571)

Class: Amino-acid biosynthesis

Sub-pathway: L-histidine from 5-phospho-alpha-D-ribose 1-diphosphate
Step 2 of 9: Phosphoribosyl-ATP pyrophosphatase, gene hisE (AZC_4497), UniProt A8HYT3, EC 3.6.1.31
  1-(5-phospho-beta-D-ribosyl)-ATP + H2O = 1-(5-phospho-beta-D-ribosyl)-5'-AMP + diphosphate + H(+) [RHEA:22828]
  Location: Cytoplasm
  Evidence for the pathway: by sequence model
Step 4 of 9: 1-(5-phosphoribosyl)-5-[(5-phosphoribosylamino)methylideneamino] imidazole-4-carboxamide isomerase, gene hisA (AZC_4499), UniProt A8HYT9, EC 5.3.1.16
  1-(5-phospho-beta-D-ribosyl)-5-[(5-phospho-beta-D-ribosylamino)methylideneamino]imidazole-4-carboxamide = 5-[(5-phospho-1-deoxy-D-ribulos-1-ylimino)methylamino]-1-(5-phospho-beta-D-ribosyl)imidazole-4-carboxamide [RHEA:15469]
  Location: Cytoplasm
  Evidence for the pathway: by sequence model
Step 5 of 9: Imidazole glycerol phosphate synthase subunit HisF, gene hisF (AZC_4498), UniProt A8HYT7, EC 4.3.2.10
  5-[(5-phospho-1-deoxy-D-ribulos-1-ylimino)methylamino]-1-(5-phospho-beta-D-ribosyl)imidazole-4-carboxamide + L-glutamine = D-erythro-1-(imidazol-4-yl)glycerol 3-phosphate + 5-amino-1-(5-phospho-beta-D-ribosyl)imidazole-4-carboxamide + L-glutamate + H(+) [RHEA:24793]
  Location: Cytoplasm
  Evidence for the pathway: by sequence model
Step 6 of 9: Imidazoleglycerol-phosphate dehydratase, gene hisB (AZC_4502), UniProt A8HYU9, EC 4.2.1.19
  D-erythro-1-(imidazol-4-yl)glycerol 3-phosphate = 3-(imidazol-4-yl)-2-oxopropyl phosphate + H2O [RHEA:11040]
  Location: Cytoplasm
  Evidence for the pathway: by sequence model
Step 7 of 9: Histidinol-phosphate aminotransferase, gene hisC (AZC_4619), UniProt A8HZS2, EC 2.6.1.9
  L-histidinol phosphate + 2-oxoglutarate = 3-(imidazol-4-yl)-2-oxopropyl phosphate + L-glutamate [RHEA:23744]
  Cofactors: pyridoxal 5'-phosphate
  Evidence for the pathway: by sequence model
